Reaction: PMF (MNXM01) [side 1] + L-ornithine (MNXM741175) [side 2] = PMF (MNXM01) [side 2] + L-ornithine (MNXM741175) [side 1]
Mass and charge balanced. Transport between compartments.
Compounds:
- PMF (MNXM01; mnx:PMF), H, charge 1, SMILES [H+]
- L-ornithine (MNXM741175; chebi:46911), C5H13N2O2, charge 1, SMILES [NH3+]CCC[C@H]([NH3+])C(=O)[O-]

The same reaction in each source database:
- BiGG: Ornithine [cytosol] + H+ [mitochondrion] = H+ [cytosol] + Ornithine [mitochondrion]
- Rhea: L-ornithine(out) + H(+)(in) = L-ornithine(in) + H(+)(out)
- ModelSEED: Ornithine [outside] + H+ [inside] = Ornithine [inside] + H+ [outside]
- VMH: h [cytosol] + Ornithine [mitochondrion] => h [mitochondrion] + Ornithine [cytosol]

Names: Ornithine mitochondrial transport via proton antiport; Mitochondrial ornithine carrier protein; ORT1; ornithine carrier protein; ornithine transport via proton antiport

Source identifiers: BiGG ORNt3m, Rhea 70791, ModelSEED rxn09731, VMH ORNt3m
MetaNetX MNXR102225
